MNXR106293: Mitochondrial Carrier (MC)

Reaction: oxalate (MNXM291) [side 1] + phosphate (MNXM9) [side 2] = oxalate (MNXM291) [side 2] + phosphate (MNXM9) [side 1]
Mass and charge balanced. Transport between compartments.
Compounds:
- oxalate (MNXM291; chebi:30623), C2O4, charge -2, SMILES O=C([O-])C(=O)[O-]
- phosphate (MNXM9; chebi:43474), HO4P, charge -2, SMILES [H]OP(=O)([O-])[O-]
EC numbers: 2.A.29.2.7

The same reaction in each source database:
- BiGG r2420 (Mitochondrial Carrier (MC)): Phosphate [cytosol] + Oxalate [mitochondrion] = Oxalate [cytosol] + Phosphate [mitochondrion]
- VMH r2420: hydrogenphosphate [mitochondrion] + oxalate(2-) [cytosol] => hydrogenphosphate [cytosol] + oxalate(2-) [mitochondrion]
